# protein STU2
KEGG ortholog K24394
Symbol: STU2

[Functional classification]
- KEGG Orthology (KO) > Brite Hierarchies > Protein families: genetic information processing > Chromosome and associated proteins
- KEGG Orthology (KO) > Brite Hierarchies > Protein families: signaling and cellular processes > Cytoskeleton proteins
- Chromosome and associated proteins > Eukaryotic type > Centrosome formation proteins > Spindle formation proteins
- Cytoskeleton proteins > Eukaryotic cytoskeleton proteins > Microtubules > Tubulin-binding proteins > XMAP215

[Genes in model organisms]
- Saccharomyces cerevisiae (budding yeast): STU2
- Schizosaccharomyces pombe (fission yeast): alp14

[References]
- Wang PJ and Huffaker TC. Stu2p: A microtubule-binding protein that is an essential component of the yeast spindle pole body. J Cell Biol 139:1271-80 (1997) PMID:9382872
